Pathway figure: Model for HCN4 function in establishing laterality
Paper: HCN4 ion channel function is required for early events that regulate anatomical left-right patterning in a nodal and lefty asymmetric gene expression-independent manner. Vaibhav P. Pai, et al. Biol Open. 2017 Oct 15;6(10):1445-1457. PMC5665463, F6
Automatic matches of the figure's words to Homo sapiens gene names (unchecked): HCN4, NODAL, PITX2

Caption: Model for HCN4 function in establishing laterality. The developmental timeline along the left illustrates early cleavage stages to post-gastrulation asymmetric gene expression of the Nodal-Lefty-Pitx2 cascade leading to final organ situs. Previously established important laterality events are outlined adjacent to the developmental time line and portray very early laterality events of cytoskeletal rearrangement and physiological amplification, as well as later events such as gastrulation-stage ciliary flows, all funnel into the canonical Nodal-Lefty-Pitx2 gene regulatory network to bring about invariant asymmetric organ situs. HCN4 action is required during early cleavage stages and can largely bypass the Nodal-Lefty asymmetric gene expression cascade to affect organ situs. HCN4-mediated Nodal-Lefty asymmetric gene expression-independent effect could be due to directly acting on downstream factors of the Nodal-Lefty pathway or through a non-canonical pathway. Players in this HCN4-mediated laterality patterning remain to be discovered.
